1,2,3,6,7,8-hexachlorodibenzodioxin
Phalacrocorax carbo, Comparative Toxicogenomics Database, MeSH C046838

1,2,3,6,7,8-hexachlorodibenzodioxin results in increased expression of mRNA:
- CYP1A4, CYP1A5 (PMID 16679348)
